Pathway figure: Heat map depicting the individual concentrations of intermediate metabolites of the glycolysis pathway in Mexican mint (Plectranthus amboinicus) plants under varying watering regimes (n = 3)
Paper: How Central Carbon Metabolites of Mexican Mint (Plectranthus amboinicus) Plants Are Impacted under Different Watering Regimes. Lord Abbey, et al. Metabolites. 2023 Apr;13(4). PMC10141017, F3

Caption: A heat map depicting the individual concentrations of intermediate metabolites of the glycolysis pathway in Mexican mint (Plectranthus amboinicus) plants under varying watering regimes (n = 3). Glucose-6-phosphate (G6P), fructose-6-phosphate (F6P), fructose-1,6-bisphosphate (F1,6BP), glyceraldehyde-3-phosphate (G3P), dihydroxyacetone phosphate (DHAP), 3-phosphoglyceric acid (3PG), 2-phosphoglyceric acid (2PG), phosphoenolpyruvic acid (PEP), and pyruvic acid (PA). Metabolite concentrations in each block compartment are normalized across all data for an individual compound such that similar color intensities between compounds can represent widely differing concentrations. The red color represents a lower concentration, and the green color represents a higher concentration of a particular metabolite. The compartment was arranged from left to right as follows: regular watering (RW), drought (DR), resumption of regular watering after drought (RH), flooding (FL), and resumption of regular watering after flooding (DHFL).
